Organism: Solanum lycopersicum
Source: GreenCells
Tissue: shoot

Markers from single-cell data (mRNA) (165):
- gene:Solyc06g082140.3
- gene:Solyc11g066130.1
- gene:Solyc11g006230.3
- gene:Solyc11g020960.2
- gene:Solyc06g007220.4
- gene:Solyc11g008510.3
- gene:Solyc06g007210.3
- gene:Solyc06g073430.4
- gene:Solyc12g010350.3
- gene:Solyc07g005050.3
- gene:Solyc01g008080.3
- gene:Solyc02g078040.3
- gene:Solyc05g053440.4
- gene:Solyc05g055640.4
- gene:Solyc02g070310.3
- gene:Solyc02g082000.3
- gene:Solyc01g066840.3
- gene:Solyc08g076340.3
- gene:Solyc02g069850.3
- gene:Solyc10g078630.2
- gene:Solyc09g066430.3
- gene:Solyc06g007610.2
- gene:Solyc12g008700.3
- gene:Solyc05g008010.3
- gene:Solyc10g078620.1
- gene:Solyc06g066660.4
- gene:Solyc04g009820.3
- gene:Solyc03g025520.4
- gene:Solyc01g099900.4
- gene:Solyc07g066380.4
- gene:Solyc06g083780.3
- gene:Solyc04g010240.3
- gene:Solyc03g006040.3
- gene:Solyc06g073300.1
- gene:Solyc09g089610.3
- gene:Solyc06g008260.3
- gene:Solyc01g104370.4
- gene:Solyc01g099830.3
- gene:Solyc10g051377.1
- gene:Solyc12g042650.2
- gene:Solyc11g067100.2
- gene:Solyc06g069860.4
- gene:Solyc09g072865.1
- gene:Solyc06g036050.4
- gene:Solyc06g007470.3
- gene:Solyc08g075700.3
- gene:Solyc03g120780.3
- gene:Solyc04g074910.3
- gene:Solyc07g009330.4
- gene:Solyc01g111300.4
- gene:Solyc10g078960.2
- gene:Solyc06g074430.4
- gene:Solyc02g021400.2
- gene:Solyc03g115360.3
- gene:Solyc09g075360.4
- gene:Solyc06g073310.3
- gene:Solyc01g100030.5.1
- gene:Solyc09g005720.3
- gene:Solyc03g083530.3
- gene:Solyc03g096360.4
- gene:Solyc03g112850.3
- gene:Solyc03g025270.3
- gene:Solyc01g068045.1
- gene:Solyc01g009447.1
- gene:Solyc12g008720.2
- gene:Solyc04g150158.1
- gene:Solyc12g099330.2
- gene:Solyc11g150146.1
- gene:Solyc04g008810.3
- gene:Solyc05g053670.3
- gene:Solyc06g083080.3
- gene:Solyc05g052800.3
- gene:Solyc02g070340.3
- gene:Solyc10g086020.3
- gene:Solyc02g150130.1
- gene:Solyc11g042880.3
- gene:Solyc06g083820.3
- gene:Solyc08g007140.4
- gene:Solyc04g078470.3
- gene:Solyc03g121060.4
- gene:Solyc03g007050.3
- gene:Solyc03g112360.1
- gene:Solyc06g008170.3
- gene:Solyc10g084310.2
- gene:Solyc12g042080.2
- gene:Solyc12g044720.2
- gene:Solyc05g051545.1
- gene:Solyc05g054580.3
- gene:Solyc06g071720.1
- gene:Solyc09g066500.4
- gene:Solyc01g096580.3
- gene:Solyc01g104590.3
- gene:Solyc06g009210.4
- gene:Solyc06g035450.4
- gene:Solyc11g068420.2
- gene:Solyc10g052660.4
- gene:Solyc06g071880.4
- gene:Solyc02g014310.4
- gene:Solyc01g097870.3
- gene:Solyc01g006160.3
- gene:Solyc08g083120.3
- gene:Solyc09g075430.3
- gene:Solyc03g114940.3
- gene:Solyc04g072660.4
- gene:Solyc05g007560.3
- gene:Solyc05g054810.4
- gene:Solyc01g097970.4
- gene:Solyc06g072120.3
- gene:Solyc01g111170.3
- gene:Solyc09g065590.3
- gene:Solyc03g079930.3
- gene:Solyc01g103800.3
- gene:Solyc06g007670.4
- gene:Solyc12g098940.2
- gene:Solyc06g073790.3
- gene:Solyc01g079500.4
- gene:Solyc08g077710.3
- gene:Solyc04g026100.1
- gene:Solyc06g069090.3
- gene:Solyc04g081240.2
- gene:Solyc09g075020.3
- gene:Solyc12g039120.2
- gene:Solyc10g083280.4
- gene:Solyc11g069097.1
- gene:Solyc08g077720.3
- gene:Solyc05g052810.4
- gene:Solyc01g005820.4
- gene:Solyc09g010100.3
- gene:Solyc11g005680.2
- gene:Solyc03g111230.4
- gene:Solyc03g121330.3
- gene:Solyc01g009100.4
- gene:Solyc09g007350.3
- gene:Solyc09g011420.3
- gene:Solyc01g008090.4
- gene:Solyc01g096590.3
- gene:Solyc09g092080.4
- gene:Solyc02g078550.3
- gene:Solyc06g071530.4
- gene:Solyc11g066840.3
- gene:Solyc03g097900.3
- gene:Solyc11g006070.3
- gene:Solyc04g008460.4
- gene:Solyc08g074240.3
- gene:Solyc08g013950.1
- gene:Solyc02g092430.1
- gene:Solyc02g090060.1
- gene:Solyc03g078290.3
- gene:Solyc09g065330.3
- gene:Solyc01g100570.4
- gene:Solyc12g096220.2
- gene:Solyc10g008320.1
- gene:Solyc09g092320.3
- gene:Solyc02g087930.3
- gene:Solyc04g074300.3
- gene:Solyc08g068180.3
- gene:Solyc05g007250.3
- gene:Solyc10g085480.2
- gene:Solyc01g086690.2
- gene:Solyc07g055180.3
- gene:Solyc01g111310.3
- gene:Solyc09g008800.3
- gene:Solyc11g072190.2
- gene:Solyc06g074300.4
- gene:Solyc09g009650.3

Cell type: Meristem, shoot
